Organism: Arabidopsis thaliana
Source: PlantRegMap (part 1 of 3)

Targets (1200):
- LHY (AT1G01060), Homeodomain-like superfamily protein: ChIP-seq (seedling)
- AT1G01150, Homeodomain-like protein with RING/FYVE/PHD-type zinc finger domain-containing protein: ChIP-seq (seedling)
- CNGC10 (AT1G01340), cyclic nucleotide gated channel 10: ChIP-seq (seedling)
- RCAR1 (AT1G01360), regulatory component of ABA receptor 1: ChIP-seq (seedling)
- AT1G01400, uncharacterized protein: ChIP-seq (seedling)
- MPK11 (AT1G01560), MAP kinase 11: ChIP-seq (seedling)
- PFC1 (AT1G01860), Ribosomal RNA adenine dimethylase family protein: ChIP-seq (seedling)
- SBI1 (AT1G02100), Leucine carboxyl methyltransferase: ChIP-seq (seedling)
- GPAT2 (AT1G02390), glycerol-3-phosphate acyltransferase 2: ChIP-seq (seedling)
- AT1G02475, Polyketide cyclase/dehydrase and lipid transport superfamily protein: ChIP-seq (seedling)
- TPK4 (AT1G02510), Outward rectifying potassium channel protein: ChIP-seq (seedling)
- AT1G02750, Drought-responsive family protein: ChIP-seq (seedling)
- AT1G03290, ELKS/Rab6-interacting/CAST family protein: ChIP-seq (seedling)
- AT1G03400, 2-oxoglutarate (2OG) and Fe(II)-dependent oxygenase superfamily protein: ChIP-seq (seedling)
- 2A6 (AT1G03410), 2-oxoglutarate (2OG) and Fe(II)-dependent oxygenase superfamily protein: ChIP-seq (seedling)
- AT1G03560, Pentatricopeptide repeat (PPR-like) superfamily protein: ChIP-seq (seedling)
- PCS2 (AT1G03980), phytochelatin synthase 2: ChIP-seq (seedling)
- AT1G04420, NAD(P)-linked oxidoreductase superfamily protein: ChIP-seq (seedling)
- AT1G04985, triacylglycerol lipase-like protein: ChIP-seq (seedling)
- AT1G05070, transmembrane protein, putative (DUF1068): ChIP-seq (seedling)
- AT1G05080, F-box/RNI-like/FBD-like domains-containing protein: ChIP-seq (seedling)
- AT1G05380, Acyl-CoA N-acyltransferase with RING/FYVE/PHD-type zinc finger protein: ChIP-seq (seedling)
- AT1G05430, uncharacterized protein: ChIP-seq (seedling)
- UGT75B2 (AT1G05530), UDP-glucosyl transferase 75B2: ChIP-seq (seedling)
- AT1G05540, hypothetical protein (DUF295): ChIP-seq (seedling)
- AT1G05650, Pectin lyase-like superfamily protein: ChIP-seq (seedling)
- AT1G05660, Pectin lyase-like superfamily protein: ChIP-seq (seedling)
- AT1G05670, Pentatricopeptide repeat (PPR-like) superfamily protein: ChIP-seq (seedling)
- AT1G05785, Got1/Sft2-like vescicle transport protein family: ChIP-seq (seedling)
- ATX2 (AT1G05830), trithorax-like protein 2: ChIP-seq (seedling)
- AT1G05835, PHD finger protein: ChIP-seq (seedling)
- AT1G06320, uncharacterized protein: ChIP-seq (seedling)
- AT1G06890, nodulin MtN21 /EamA-like transporter family protein: ChIP-seq (seedling)
- AT1G07160, Protein phosphatase 2C family protein: ChIP-seq (seedling)
- AT1G07170, PHF5-like protein: ChIP-seq (seedling)
- SMO2-1 (AT1G07420), sterol 4-alpha-methyl-oxidase 2-1: ChIP-seq (seedling)
- U1.5 (AT1G08115), ncRNA: ChIP-seq (seedling)
- AT1G08120, TP53-regulating kinase-like protein: ChIP-seq (seedling)
- AT1G08220, ATPase complex subunit: ChIP-seq (seedling)
- SSL3 (AT1G08470), strictosidine synthase-like 3: ChIP-seq (seedling)
- PRA1.E (AT1G08770), prenylated RAB acceptor 1.E: ChIP-seq (seedling)
- AT1G08900, Major facilitator superfamily protein: ChIP-seq (seedling)
- AT1G08940, Phosphoglycerate mutase family protein: ChIP-seq (seedling)
- IMPA-4 (AT1G09270), importin alpha isoform 4: ChIP-seq (seedling)
- AT1G09320, agenet domain-containing protein: ChIP-seq (seedling)
- AT1G09421, ncRNA: ChIP-seq (seedling)
- AT1G09660, RNA-binding KH domain-containing protein: ChIP-seq (seedling)
- AT1G09690, Translation protein SH3-like family protein: ChIP-seq (seedling)
- AT1G09740, Adenine nucleotide alpha hydrolases-like superfamily protein: ChIP-seq (seedling)
- U2A' (AT1G09760), U2 small nuclear ribonucleoprotein A: ChIP-seq (seedling)
- PUR2 (AT1G09830), Glycinamide ribonucleotide (GAR) synthetase: ChIP-seq (seedling)
- AT1G10040, alpha/beta-Hydrolases superfamily protein: ChIP-seq (seedling)
- AT1G10350, DNAJ heat shock family protein: ChIP-seq (seedling)
- GSTU18 (AT1G10360), glutathione S-transferase TAU 18: ChIP-seq (seedling)
- AT1G10417, RUN/FYVE domain protein: ChIP-seq (seedling)
- emb2004 (AT1G10510), RNI-like superfamily protein: ChIP-seq (seedling)
- PUB18 (AT1G10560), plant U-box 18: ChIP-seq (seedling)
- AT1G10865, cytochrome C oxidase assembly factor: ChIP-seq (seedling)
- AT1G11410, S-locus lectin protein kinase family protein: ChIP-seq (seedling)
- AT1G13310, Endosomal targeting BRO1-like domain-containing protein: ChIP-seq (seedling)
- ST4B (AT1G13420), sulfotransferase 4B: ChIP-seq (seedling)
- QUL1 (AT1G13860), QUASIMODO2 LIKE 1: ChIP-seq (seedling)
- PAP2 (AT1G13900), Purple acid phosphatases superfamily protein: ChIP-seq (seedling)
- AT1G14070: ChIP-seq (seedling)
- AT1G14205, Ribosomal L18p/L5e family protein: ChIP-seq (seedling)
- AT1G14210, Ribonuclease T2 family protein: ChIP-seq (seedling)
- AT1G14450, NADH dehydrogenase (ubiquinone)s: ChIP-seq (seedling)
- AT1G14500, Ankyrin repeat family protein: ChIP-seq (seedling)
- AT1G14680, early endosome antigen: ChIP-seq (seedling)
- AT1G15180, MATE efflux family protein: ChIP-seq (seedling)
- AT1G15230, uncharacterized protein: ChIP-seq (seedling)
- AT1G15250, Zinc-binding ribosomal protein family protein: ChIP-seq (seedling)
- AT1G15280, CASC3/Barentsz eIF4AIII binding protein: ChIP-seq (seedling)
- AT1G15370, SNARE-like superfamily protein: ChIP-seq (seedling)
- AT1G15940, Tudor/PWWP/MBT superfamily protein: ChIP-seq (seedling)
- AT1G15970, DNA glycosylase superfamily protein: ChIP-seq (seedling)
- PnsB1 (AT1G15980), NDH-dependent cyclic electron flow 1: ChIP-seq (seedling)
- TLP8 (AT1G16070), tubby like protein 8: ChIP-seq (seedling)
- AT1G16080, nuclear protein: ChIP-seq (seedling)
- GAPCP-2 (AT1G16300), glyceraldehyde-3-phosphate dehydrogenase of plastid 2: ChIP-seq (seedling)
- PAB1 (AT1G16470), poly(A) binding protein 1: ChIP-seq (seedling)
- VHP2;2 (AT1G16780), Inorganic H pyrophosphatase family protein: ChIP-seq (seedling)
- AT1G16870, mitochondrial 28S ribosomal protein S29-like protein: ChIP-seq (seedling)
- ACR11 (AT1G16880), uridylyltransferase-like protein: ChIP-seq (seedling)
- STIPL1 (AT1G17070), GC-rich sequence DNA-binding factor-like protein with Tuftelin interacting domain-containing protein: ChIP-seq (seedling)
- AT1G17145, RING/U-box superfamily protein: ChIP-seq (seedling)
- AT1G17310, MADS-box transcription factor family protein: ChIP-seq (seedling)
- AT1G17345, SAUR-like auxin-responsive protein family: ChIP-seq (seedling)
- ABCG11 (AT1G17840), white-brown complex-like protein: ChIP-seq (seedling)
- AT1G17850, Rhodanese/Cell cycle control phosphatase superfamily protein: ChIP-seq (seedling)
- AT1G17860, Kunitz family trypsin and protease inhibitor protein: ChIP-seq (seedling)
- EGY3 (AT1G17870), ethylene-dependent gravitropism-deficient and yellow-green-like 3: ChIP-seq (seedling)
- BTF3 (AT1G17880), basic transcription factor 3: ChIP-seq (seedling)
- EBS5 (AT1G18260), HCP-like superfamily protein: ChIP-seq (seedling)
- AT1G18940, Nodulin-like / Major Facilitator Superfamily protein: ChIP-seq (seedling)
- AT1G19170, Pectin lyase-like superfamily protein: ChIP-seq (seedling)
- AT1G19310, RING/U-box superfamily protein: ChIP-seq (seedling)
- RRA3 (AT1G19360), Nucleotide-diphospho-sugar transferase family protein: ChIP-seq (seedling)
- AT1G19980, cytomatrix protein-like protein: ChIP-seq (seedling)
- AT1G20225, Thioredoxin superfamily protein: ChIP-seq (seedling)
- AT1G20320, Haloacid dehalogenase-like hydrolase (HAD) superfamily protein: ChIP-seq (seedling)
- AT1G20490, AMP-dependent synthetase and ligase family protein: ChIP-seq (seedling)
- AT1G20816, outer envelope pore-like protein: ChIP-seq (seedling)
- CDKB2;2 (AT1G20930), cyclin-dependent kinase B2;2: ChIP-seq (seedling)
- LSM3A (AT1G21190), Small nuclear ribonucleoprotein family protein: ChIP-seq (seedling)
- AT1G21200, sequence-specific DNA binding transcription factor: ChIP-seq (seedling)
- SWI3C (AT1G21700), SWITCH/sucrose nonfermenting 3C: ChIP-seq (seedling)
- p24delta5 (AT1G21900), emp24/gp25L/p24 family/GOLD family protein: ChIP-seq (seedling)
- SHM6 (AT1G22020), serine hydroxymethyltransferase 6: ChIP-seq (seedling)
- AT1G22140, zinc finger CCCH domain protein: ChIP-seq (seedling)
- AT1G22200, Endoplasmic reticulum vesicle transporter protein: ChIP-seq (seedling)
- AT1G22520, MICOS complex subunit Mic10-like protein (DUF543): ChIP-seq (seedling)
- AT1G22750, uncharacterized protein: ChIP-seq (seedling)
- CRF7 (AT1G22985), Integrase-type DNA-binding superfamily protein: ChIP-seq (seedling)
- AT1G23410, Ribosomal protein S27a / Ubiquitin family protein: ChIP-seq (seedling)
- AT1G23465, Peptidase S24/S26A/S26B/S26C family protein: ChIP-seq (seedling)
- ALDH2B7 (AT1G23800), aldehyde dehydrogenase 2B7: ChIP-seq (seedling)
- AT1G24050, RNA-processing, Lsm domain-containing protein: ChIP-seq (seedling)
- AT1G24330, ARM repeat superfamily protein: ChIP-seq (seedling)
- LHT2 (AT1G24400), lysine histidine transporter 2: ChIP-seq (seedling)
- AT1G25375, Metallo-hydrolase/oxidoreductase superfamily protein: ChIP-seq (seedling)
- KCS5 (AT1G25450), 3-ketoacyl-CoA synthase 5: ChIP-seq (seedling)
- AT1G26420, FAD-binding Berberine family protein: ChIP-seq (seedling)
- AT1G26470, chromatin modification-like protein: ChIP-seq (seedling)
- UGD1 (AT1G26570), UDP-glucose dehydrogenase 1: ChIP-seq (seedling)
- AT1G26620, T-box transcription factor, putative (DUF863): ChIP-seq (seedling)
- AT1G27420, Galactose oxidase/kelch repeat superfamily protein: ChIP-seq (seedling)
- EX2 (AT1G27510), UvrB/UvrC domain protein (DUF3506): ChIP-seq (seedling)
- CYCT1;3 (AT1G27630), cyclin T 1;3: ChIP-seq (seedling)
- ATU2AF35A (AT1G27650), U2 snRNP auxiliary factor small subunit: ChIP-seq (seedling)
- AT1G28160, Integrase-type DNA-binding superfamily protein: ChIP-seq (seedling)
- AT1G28390, Protein kinase superfamily protein: ChIP-seq (seedling)
- AT1G28410, myosin heavy chain-like protein: ChIP-seq (seedling)
- HSL1 (AT1G28440), HAESA-like 1: ChIP-seq (seedling)
- ATS9 (AT1G29150), non-ATPase subunit 9: ChIP-seq (seedling)
- AT1G29420, SAUR-like auxin-responsive protein family: ChIP-seq (seedling)
- AT1G29460, SAUR-like auxin-responsive protein family: ChIP-seq (seedling)
- AT1G29465, uncharacterized protein: ChIP-seq (seedling)
- AT1G29640, senescence regulator (Protein of unknown function, DUF584): ChIP-seq (seedling)
- CARB (AT1G29900), carbamoyl phosphate synthetase B: ChIP-seq (seedling)
- GA2OX2 (AT1G30040), gibberellin 2-oxidase: ChIP-seq (seedling)
- RFNR2 (AT1G30510), root FNR 2: ChIP-seq (seedling)
- AT1G30580, GTP binding protein: ChIP-seq (seedling)
- AT1G30730, FAD-binding Berberine family protein: ChIP-seq (seedling)
- AT1G31440, SH3 domain-containing protein: ChIP-seq (seedling)
- AT1G31790, Tetratricopeptide repeat (TPR)-like superfamily protein: ChIP-seq (seedling)
- CYP97A3 (AT1G31800), cytochrome P450, family 97, subfamily A, polypeptide 3: ChIP-seq (seedling)
- NHL8 (AT1G32340), NDR1/HIN1-like 8: ChIP-seq (seedling)
- AT1G33265, Transmembrane proteins 14C: ChIP-seq (seedling)
- AT1G35330, RING/U-box superfamily protein: ChIP-seq (seedling)
- AT1G35350, EXS (ERD1/XPR1/SYG1) family protein: ChIP-seq (seedling)
- ANNAT1 (AT1G35720), annexin 1: ChIP-seq (seedling)
- RAB18 (AT1G43890), RAB GTPASE HOMOLOG B18: ChIP-seq (seedling)
- CH1 (AT1G44446), Pheophorbide a oxygenase family protein with Rieske 2Fe-2S domain-containing protein: ChIP-seq (seedling)
- AT1G44820, Peptidase M20/M25/M40 family protein: ChIP-seq (seedling)
- AT1G45015, MD-2-related lipid recognition domain-containing protein: ChIP-seq (seedling)
- TRX5 (AT1G45145), thioredoxin H-type 5: ChIP-seq (seedling)
- AT1G45248, Nucleolar histone methyltransferase-related protein: ChIP-seq (seedling)
- CYCA3;4 (AT1G47230), CYCLIN A3;4: ChIP-seq (seedling)
- AT1G47278, uncharacterized protein: ChIP-seq (seedling)
- AT1G47530, MATE efflux family protein: ChIP-seq (seedling)
- SEC3A (AT1G47550), exocyst complex component sec3A: ChIP-seq (seedling)
- AT1G47610, Transducin/WD40 repeat-like superfamily protein: ChIP-seq (seedling)
- AT1G48040, Protein phosphatase 2C family protein: ChIP-seq (seedling)
- CHR18 (AT1G48310), chromatin remodeling factor18: ChIP-seq (seedling)
- AT1G48315, ncRNA: ChIP-seq (seedling)
- AT1G48330, SsrA-binding protein: ChIP-seq (seedling)
- AT1G48430, Dihydroxyacetone kinase: ChIP-seq (seedling)
- RACK1B_AT (AT1G48630), receptor for activated C kinase 1B: ChIP-seq (seedling)
- PEX3 (AT1G48635), peroxin 3: ChIP-seq (seedling)
- AT1G49010, Duplicated homeodomain-like superfamily protein: ChIP-seq (seedling)
- AT1G49230, RING/U-box superfamily protein: ChIP-seq (seedling)
- AT1G50000, methyltransferase: ChIP-seq (seedling)
- TUA2 (AT1G50010), tubulin alpha-2 chain: ChIP-seq (seedling)
- SIRB (AT1G50170), sirohydrochlorin ferrochelatase B: ChIP-seq (seedling)
- AT1G50190, Cysteine/Histidine-rich C1 domain family protein: ChIP-seq (seedling)
- NTMC2T5.1 (AT1G50260), N-terminal-transmembrane-C2 domain type 5.1: ChIP-seq (seedling)
- AT1G50750, aminotransferase-like, mobile domain protein: ChIP-seq (seedling)
- AT1G51540, Galactose oxidase/kelch repeat superfamily protein: ChIP-seq (seedling)
- AT1G52200, PLAC8 family protein: ChIP-seq (seedling)
- AT1G52220, CURVATURE THYLAKOID protein: ChIP-seq (seedling)
- AT1G52360, Coatomer, beta' subunit: ChIP-seq (seedling)
- AT1G52620, Pentatricopeptide repeat (PPR) superfamily protein: ChIP-seq (seedling)
- AT1G53025, Ubiquitin-conjugating enzyme family protein: ChIP-seq (seedling)
- AT1G53163, membrane-associated kinase regulator: ChIP-seq (seedling)
- DJ1B (AT1G53280), Class I glutamine amidotransferase-like superfamily protein: ChIP-seq (seedling)
- AT1G53450, epstein-barr nuclear antigen: ChIP-seq (seedling)
- AT1G53645, hydroxyproline-rich glycoprotein family protein: ChIP-seq (seedling)
- WAG1 (AT1G53700), WAG 1: ChIP-seq (seedling)
- AT1G54220, Dihydrolipoamide acetyltransferase, long form protein: ChIP-seq (seedling)
- AT1G54230, Winged helix-turn-helix transcription repressor DNA-binding protein: ChIP-seq (seedling)
- AT1G55160, WAS/WASL-interacting family protein: ChIP-seq (seedling)
- AT1G55265, DUF538 family protein, putative (Protein of unknown function, DUF538): ChIP-seq (seedling)
- AT1G55380, Cysteine/Histidine-rich C1 domain family protein: ChIP-seq (seedling)
- CPN60B (AT1G55490), chaperonin 60 beta: ChIP-seq (seedling)
- ECT4 (AT1G55500), evolutionarily conserved C-terminal region 4: ChIP-seq (seedling)
- TBP2 (AT1G55520), TATA binding protein 2: ChIP-seq (seedling)
- AT1G55750, BSD domain (BTF2-like transcription factors, Synapse-associated proteins and DOS2-like proteins): ChIP-seq (seedling)
- AT1G55915, zinc ion binding protein: ChIP-seq (seedling)
- HAC4 (AT1G55970), histone acetyltransferase of the CBP family 4: ChIP-seq (seedling)
- AT1G56000, FAD/NAD(P)-binding oxidoreductase family protein: ChIP-seq (seedling)
- AT1G56040, HEAT/U-box protein: ChIP-seq (seedling)
- AT1G56140, Leucine-rich repeat transmembrane protein kinase: ChIP-seq (seedling)
- DI19 (AT1G56280), drought-induced 19: ChIP-seq (seedling)
- AT1G56290, CwfJ-like family protein: ChIP-seq (seedling)
- SAR1B (AT1G56330), secretion-associated RAS 1B: ChIP-seq (seedling)
- AT1G56345, Pseudouridine synthase family protein: ChIP-seq (seedling)
- AT1G56540, Disease resistance protein (TIR-NBS-LRR class) family: ChIP-seq (seedling)
- AT1G58037, Cysteine/Histidine-rich C1 domain family protein: ChIP-seq (seedling)
- AT1G58460, uncharacterized protein: ChIP-seq (seedling)
- E1 ALPHA (AT1G59900), pyruvate dehydrogenase complex E1 alpha subunit: ChIP-seq (seedling)
- AT1G59950, NAD(P)-linked oxidoreductase superfamily protein: ChIP-seq (seedling)
- AT1G59960, NAD(P)-linked oxidoreductase superfamily protein: ChIP-seq (seedling)
- AT1G59970, Matrixin family protein: ChIP-seq (seedling)
- AT1G60160, Potassium transporter family protein: ChIP-seq (seedling)
- AT1G60200, splicing factor PWI domain-containing protein / RNA recognition motif (RRM)-containing protein: ChIP-seq (seedling)
- ARPC3 (AT1G60430), actin-related protein C3: ChIP-seq (seedling)
- EDA16 (AT1G61140), SNF2 domain-containing protein / helicase domain-containing protein / zinc finger protein-like protein: ChIP-seq (seedling)
- AT1G61165, uncharacterized protein: ChIP-seq (seedling)
- AT1G61370, S-locus lectin protein kinase family protein: ChIP-seq (seedling)
- AT1G61750, Receptor-like protein kinase-related family protein: ChIP-seq (seedling)
- AT1G62030, Cysteine/Histidine-rich C1 domain family protein: ChIP-seq (seedling)
- AT1G62085, Mitochondrial transcription termination factor family protein: ChIP-seq (seedling)
- AT1G62780, dimethylallyl, adenosine tRNA methylthiotransferase: ChIP-seq (seedling)
- AT1G62880, Cornichon family protein: ChIP-seq (seedling)
- AT1G63080, Pentatricopeptide repeat (PPR) superfamily protein: ChIP-seq (seedling)
- BSK7 (AT1G63500), kinase with tetratricopeptide repeat domain-containing protein: ChIP-seq (seedling)
- AT1G63610, uncharacterized protein: ChIP-seq (seedling)
- MURE (AT1G63680), ALBINO OR PALE-GREEN 13: ChIP-seq (seedling)
- IMP4 (AT1G63780), Ribosomal RNA processing Brix domain protein: ChIP-seq (seedling)
- AT1G63855, Putative methyltransferase family protein: ChIP-seq (seedling)
- TOM7-2 (AT1G64220), translocase of outer membrane 7 kDa subunit 2: ChIP-seq (seedling)
- RHD1 (AT1G64440), NAD(P)-binding Rossmann-fold superfamily protein: ChIP-seq (seedling)
- CDI (AT1G64980), Nucleotide-diphospho-sugar transferases superfamily protein: ChIP-seq (seedling)
- XTH17 (AT1G65310), xyloglucan endotransglucosylase/hydrolase 17: ChIP-seq (seedling)
- AT1G65510, uncharacterized protein: ChIP-seq (seedling)
- AT1G66070, Translation initiation factor eIF3 subunit: ChIP-seq (seedling)
- SAG24 (AT1G66580), senescence associated gene 24: ChIP-seq (seedling)
- PMI2 (AT1G66840), PLASTID MOVEMENT IMPAIRED protein (DUF827): ChIP-seq (seedling)
- AT1G67750, Pectate lyase family protein: ChIP-seq (seedling)
- AT1G67820, Protein phosphatase 2C family protein: ChIP-seq (seedling)
- ELF5A-3 (AT1G69410), eukaryotic elongation factor 5A-3: ChIP-seq (seedling)
- AT1G69470, heat shock protein-binding protein: ChIP-seq (seedling)
- AT1G69520, S-adenosyl-L-methionine-dependent methyltransferases superfamily protein: ChIP-seq (seedling)
- CUL3B (AT1G69670), cullin 3B: ChIP-seq (seedling)
- AT1G69980, structural polyprotein: ChIP-seq (seedling)
- MMP (AT1G70170), matrix metalloproteinase: ChIP-seq (seedling)
- ENT1 (AT1G70330), equilibrative nucleotide transporter 1: ChIP-seq (seedling)
- AT1G70590, F-box family protein: ChIP-seq (seedling)
- AT1G70600, Ribosomal protein L18e/L15 superfamily protein: ChIP-seq (seedling)
- ABCB26 (AT1G70610), transporter associated with antigen processing protein 1: ChIP-seq (seedling)
- MMZ2 (AT1G70660), MMS ZWEI homologue 2: ChIP-seq (seedling)
- AT1G70950, TPX2 (targeting protein for Xklp2) protein family: ChIP-seq (seedling)
- AT1G71350, eukaryotic translation initiation factor SUI1 family protein: ChIP-seq (seedling)
- AT1G71530, Protein kinase superfamily protein: ChIP-seq (seedling)
- PDE338 (AT1G71720), Nucleic acid-binding proteins superfamily: ChIP-seq (seedling)
- SUC1 (AT1G71880), sucrose-proton symporter 1: ChIP-seq (seedling)
- AT1G72060, serine-type endopeptidase inhibitor: ChIP-seq (seedling)
- AT1G72120, Major facilitator superfamily protein: ChIP-seq (seedling)
- AT1G72530, plastid developmental protein DAG: ChIP-seq (seedling)
- iqd8 (AT1G72670), IQ-domain 8: ChIP-seq (seedling)
- VPS46.2 (AT1G73030), SNF7 family protein: ChIP-seq (seedling)
- AT1G73110, P-loop containing nucleoside triphosphate hydrolases superfamily protein: ChIP-seq (seedling)
- AT1G73440, calmodulin-like protein: ChIP-seq (seedling)
- AT1G73530, RNA-binding (RRM/RBD/RNP motifs) family protein: ChIP-seq (seedling)
- AT1G73570, HCP-like superfamily protein: ChIP-seq (seedling)
- AT1G73602: ChIP-seq (seedling)
- AT1G73710, Pentatricopeptide repeat (PPR) superfamily protein: ChIP-seq (seedling)
- SARD1 (AT1G73805), Calmodulin binding protein-like protein: ChIP-seq (seedling)
- AT1G73885, AT-rich interactive domain protein: ChIP-seq (seedling)
- AT1G74130, Rhomboid-related intramembrane serine protease family protein: ChIP-seq (seedling)
- AT1G74320, Protein kinase superfamily protein: ChIP-seq (seedling)
- AT1G74370, RING/U-box superfamily protein: ChIP-seq (seedling)
- AT1G74470, Pyridine nucleotide-disulfide oxidoreductase family protein: ChIP-seq (seedling)
- AT1G75510, Transcription initiation factor IIF, beta subunit: ChIP-seq (seedling)
- XRN3 (AT1G75660), 5'-3' exoribonuclease 3: ChIP-seq (seedling)
- SKP1 (AT1G75950), S phase kinase-associated protein 1: ChIP-seq (seedling)
- EMB1793 (AT1G76060), LYR family of Fe/S cluster biogenesis protein: ChIP-seq (seedling)
- ECH2 (AT1G76150), enoyl-CoA hydratase 2: ChIP-seq (seedling)
- AT1G76210, DUF241 domain protein, putative (DUF241): ChIP-seq (seedling)
- AT1G76630, Tetratricopeptide repeat (TPR)-like superfamily protein: ChIP-seq (seedling)
- AT1G76700, DNAJ heat shock N-terminal domain-containing protein: ChIP-seq (seedling)
- AT1G77030, putative DEAD-box ATP-dependent RNA helicase 29: ChIP-seq (seedling)
- AAP3 (AT1G77380), amino acid permease 3: ChIP-seq (seedling)
- AT1G77460, CELLULOSE SYNTHASE INTERACTIVE 3: ChIP-seq (seedling)
- AT1G77746: ChIP-seq (seedling)
- NIA1 (AT1G77760), nitrate reductase 1: ChIP-seq (seedling)
- AT1G77910, uncharacterized protein: ChIP-seq (seedling)
- SULTR1;2 (AT1G78000), sulfate transporter 1;2: ChIP-seq (seedling)
- TPR12 (AT1G78120), Tetratricopeptide repeat (TPR)-like superfamily protein: ChIP-seq (seedling)
- AT1G78310, VQ motif-containing protein: ChIP-seq (seedling)
- NADK3 (AT1G78590), NAD(H) kinase 3: ChIP-seq (seedling)
- At1g78690p (AT1G78690), Phospholipid/glycerol acyltransferase family protein: ChIP-seq (seedling)
- AT1G78895, Reticulon family protein: ChIP-seq (seedling)
- AT1G78910, Pseudouridine synthase family protein: ChIP-seq (seedling)
- VP2 (AT1G78920), vacuolar H+-pyrophosphatase 2: ChIP-seq (seedling)
- AT1G78930, Mitochondrial transcription termination factor family protein: ChIP-seq (seedling)
- HAC1 (AT1G79000), histone acetyltransferase of the CBP family 1: ChIP-seq (seedling)
- GL2 (AT1G79840), HD-ZIP IV family of homeobox-leucine zipper protein with lipid-binding START domain-containing protein: ChIP-seq (seedling)
- ERH3 (AT1G80350), P-loop containing nucleoside triphosphate hydrolases superfamily protein: ChIP-seq (seedling)
- EMB2753 (AT1G80410), tetratricopeptide repeat (TPR)-containing protein: ChIP-seq (seedling)
- AT1G80550, Pentatricopeptide repeat (PPR) superfamily protein: ChIP-seq (seedling)
- AT1G80610, uncharacterized protein: ChIP-seq (seedling)
- PDE318 (AT1G80770), P-loop containing nucleoside triphosphate hydrolases superfamily protein: ChIP-seq (seedling)
- AT1G80865, uncharacterized protein: ChIP-seq (seedling)
- AT1G80930, MIF4G domain-containing protein / MA3 domain-containing protein: ChIP-seq (seedling)
- AT2G01410, NHL domain-containing protein: ChIP-seq (seedling)
- AT2G01610, Plant invertase/pectin methylesterase inhibitor superfamily protein: ChIP-seq (seedling)
- AT2G01755, uncharacterized protein: ChIP-seq (seedling)
- AT2G01810, RING/FYVE/PHD zinc finger superfamily protein: ChIP-seq (seedling)
- PP2-B10 (AT2G02360), phloem protein 2-B10: ChIP-seq (seedling)
- AT2G02370, SNARE associated Golgi protein family: ChIP-seq (seedling)
- AT2G03020, Heat shock protein HSP20/alpha crystallin family: ChIP-seq (seedling)
- AT2G03750, P-loop containing nucleoside triphosphate hydrolases superfamily protein: ChIP-seq (seedling)
- bZIP48 (AT2G04038), basic leucine-zipper 48: ChIP-seq (seedling)
- AT2G04230, FBD, F-box and Leucine Rich Repeat domains containing protein: ChIP-seq (seedling)
- AT2G04235, uncharacterized protein: ChIP-seq (seedling)
- EMB2761 (AT2G04842), threonyl-tRNA synthetase, putative / threonine-tRNA ligase: ChIP-seq (seedling)
- ZAP1 (AT2G04880), zinc-dependent activator protein-1: ChIP-seq (seedling)
- AT2G05220, Ribosomal S17 family protein: ChIP-seq (seedling)
- AT2G10940, Bifunctional inhibitor/lipid-transfer protein/seed storage 2S albumin superfamily protein: ChIP-seq (seedling)
- CRCK3 (AT2G11520), calmodulin-binding receptor-like cytoplasmic kinase 3: ChIP-seq (seedling)
- AT2G14045, c-Myc-binding protein: ChIP-seq (seedling)
- AT2G14660, thymocyte nuclear-like protein: ChIP-seq (seedling)
- FUT4 (AT2G15390), fucosyltransferase 4: ChIP-seq (seedling)
- AT2G15630, Pentatricopeptide repeat (PPR) superfamily protein: ChIP-seq (seedling)
- SQN (AT2G15790), peptidyl-prolyl cis-trans isomerase / cyclophilin-40 (CYP40) / rotamase: ChIP-seq (seedling)
- AT2G17020, F-box/RNI-like superfamily protein: ChIP-seq (seedling)
- AT2G17030, F-box SKIP23-like protein (DUF295): ChIP-seq (seedling)
- AT2G17280, Phosphoglycerate mutase family protein: ChIP-seq (seedling)
- AT2G17630, Pyridoxal phosphate (PLP)-dependent transferases superfamily protein: ChIP-seq (seedling)
- AT2G18690, uncharacterized protein: ChIP-seq (seedling)
- AT2G18860, Syntaxin/t-SNARE family protein: ChIP-seq (seedling)
- AT2G18900, Transducin/WD40 repeat-like superfamily protein: ChIP-seq (seedling)
- AT2G18910, hydroxyproline-rich glycoprotein family protein: ChIP-seq (seedling)
- RECA2 (AT2G19490), recA DNA recombination family protein: ChIP-seq (seedling)
- AT2G19660, Cysteine/Histidine-rich C1 domain family protein: ChIP-seq (seedling)
- RPT2b (AT2G20140), AAA-type ATPase family protein: ChIP-seq (seedling)
- AT2G20480, uncharacterized protein: ChIP-seq (seedling)
- AT2G20515, pollen Ole e I family allergen protein: ChIP-seq (seedling)
- TIM (AT2G21170), triosephosphate isomerase: ChIP-seq (seedling)
- AT2G21195, uncharacterized protein: ChIP-seq (seedling)
- AT2G21500, RING/U-box superfamily protein: ChIP-seq (seedling)
- AT2G21640, marker for oxidative stress response protein: ChIP-seq (seedling)
- AT2G23120, Late embryogenesis abundant protein, group 6: ChIP-seq (seedling)
- ATRER1C1 (AT2G23310), Rer1 family protein: ChIP-seq (seedling)
- AT2G23820, Metal-dependent phosphohydrolase: ChIP-seq (seedling)
- PRPL35 (AT2G24090), Ribosomal protein L35: ChIP-seq (seedling)
- AT2G24360, Protein kinase superfamily protein: ChIP-seq (seedling)
- AT2G24395, chaperone protein dnaJ-like protein: ChIP-seq (seedling)
- AT2G24440, selenium binding protein: ChIP-seq (seedling)
- WRKY17 (AT2G24570), WRKY DNA-binding protein 17: ChIP-seq (seedling)
- AT2G25260, Hyp O-arabinosyltransferase-like protein: ChIP-seq (seedling)
- AT2G25270, uncharacterized protein: ChIP-seq (seedling)
- AT2G25730, zinc finger FYVE domain protein: ChIP-seq (seedling)
- AT2G25870, haloacid dehalogenase-like hydrolase family protein: ChIP-seq (seedling)
- PEX10 (AT2G26350), peroxin 10: ChIP-seq (seedling)
- CYP705A8 (AT2G27000), cytochrome P450, family 705, subfamily A, polypeptide 8: ChIP-seq (seedling)
- CYP705A9 (AT2G27010), cytochrome P450, family 705, subfamily A, polypeptide 9: ChIP-seq (seedling)
- AT2G27310, F-box family protein: ChIP-seq (seedling)
- AT2G27460, sec23/sec24 transport family protein: ChIP-seq (seedling)
- NF-YB11 (AT2G27470), nuclear factor Y, subunit B11: ChIP-seq (seedling)
- AT2G27480, Calcium-binding EF-hand family protein: ChIP-seq (seedling)
- AT2G27660, Cysteine/Histidine-rich C1 domain family protein: ChIP-seq (seedling)
- AT2G27800, Tetratricopeptide repeat (TPR)-like superfamily protein: ChIP-seq (seedling)
- AT2G28460, Cysteine/Histidine-rich C1 domain family protein: ChIP-seq (seedling)
- LBD11 (AT2G28500), LOB domain-containing protein 11: ChIP-seq (seedling)
- GSTU3 (AT2G29470), glutathione S-transferase tau 3: ChIP-seq (seedling)
- AT2G29710, UDP-Glycosyltransferase superfamily protein: ChIP-seq (seedling)
- NDA2 (AT2G29990), alternative NAD(P)H dehydrogenase 2: ChIP-seq (seedling)
- AT2G30150, UDP-Glycosyltransferase superfamily protein: ChIP-seq (seedling)
- U2B'' (AT2G30260), U2 small nuclear ribonucleoprotein B: ChIP-seq (seedling)
- LGT5 (AT2G30575), los glycosyltransferase 5: ChIP-seq (seedling)
- SWAP70 (AT2G30880), Pleckstrin homology (PH) domain-containing protein: ChIP-seq (seedling)
- AT2G30945, ncRNA: ChIP-seq (seedling)
- AT2G30984, ncRNA: ChIP-seq (seedling)
- PARP1 (AT2G31320), poly(ADP-ribose) polymerase 2: ChIP-seq (seedling)
- GUN1 (AT2G31400), s uncoupled 1: ChIP-seq (seedling)
- AT2G31540, GDSL-like Lipase/Acylhydrolase superfamily protein: ChIP-seq (seedling)
- EMB2795 (AT2G32590), condensin complex subunit: ChIP-seq (seedling)
- AT2G33350, CCT motif family protein: ChIP-seq (seedling)
- LYK5 (AT2G33580), Protein kinase superfamily protein: ChIP-seq (seedling)
- AT2G33585, subtilisin-like protease: ChIP-seq (seedling)
- AT2G33630, NAD(P)-binding Rossmann-fold superfamily protein: ChIP-seq (seedling)
- AT2G33640, DHHC-type zinc finger family protein: ChIP-seq (seedling)
- AT2G34186, uncharacterized protein: ChIP-seq (seedling)
- AT2G34355, Major facilitator superfamily protein: ChIP-seq (seedling)
- AT2G34620, Mitochondrial transcription termination factor family protein: ChIP-seq (seedling)
- AT2G35040, AICARFT/IMPCHase bienzyme family protein: ChIP-seq (seedling)
- AT2G35050, kinase superfamily with octicosapeptide/Phox/Bem1p domain-containing protein: ChIP-seq (seedling)
- AT2G35140, DCD (Development and Cell Death) domain protein: ChIP-seq (seedling)
- AT2G35585, cystic fibrosis transmembrane conductance regulator: ChIP-seq (seedling)
- AT2G35640, Homeodomain-like superfamily protein: ChIP-seq (seedling)
- AT2G36170, 60S ribosomal protein L40-1: ChIP-seq (seedling)
- AT2G36220, uncharacterized protein: ChIP-seq (seedling)
- AT2G36350, Protein kinase superfamily protein: ChIP-seq (seedling)
- AT2G36500, CBS / octicosapeptide/Phox/Bemp1 (PB1) domains-containing protein: ChIP-seq (seedling)
- AT2G36520, tRNA-Leu: ChIP-seq (seedling)
- MAT3 (AT2G36880), methionine adenosyltransferase 3: ChIP-seq (seedling)
- RAX2 (AT2G36890), Duplicated homeodomain-like superfamily protein: ChIP-seq (seedling)

Regulon: ZAT6 regulon
Regulator gene: AT5G04340, 6
